Organism: Homo sapiens

## Subunits
Vascular endothelial growth factor receptor 2 (KDR, UniProt P35968), EC 2.7.10.1. Receptor for VEGF or VEGFC. Has a tyrosine-protein kinase activity. The VEGF-kinase ligand/receptor signaling system plays a key role in vascular development and regulation of vascular permeability. In case of HIV-1 infection, the interaction with extracellular viral Tat protein seems to enhance angiogenesis in Kaposi's sarcoma lesions
Neuropilin-1 (NRP1, UniProt O14786). The membrane-bound isoform 1 is a receptor involved in the development of the cardiovascular system, in angiogenesis, in the formation of certain neuronal circuits and in organogenesis outside the nervous system. It mediates the chemorepulsant activity of semaphorins. It binds to semaphorin 3A, The PLGF-2 isoform of PGF, The VEGF-165 isoform of VEGF and VEGF-B. Coexpression with KDR results in increased VEGF-165 binding to KDR as well as increased chemotaxis. It may regulate VEGF-induced angiogenesis.
Vascular endothelial growth factor A (VEGFA, UniProt P15692). Growth factor active in angiogenesis, vasculogenesis and endothelial cell growth. Induces endothelial cell proliferation, promotes cell migration, inhibits apoptosis and induces permeabilization of blood vessels. Binds to the FLT1/VEGFR1 and KDR/VEGFR2 receptors, heparan sulfate and heparin. NRP1/Neuropilin-1 binds isoforms VEGF-165 and VEGF-145. Isoform VEGF165B binds to KDR but does not activate downstream signaling pathways, does not activate angiogenesis and inhibits tumor growth

Enzyme or complex: VEGFA(165)-KDR-NRP1 complex